Organism: Homo sapiens

Complexes listed under this subunit:
- [this subunit] x4 [PDB; PDB:4ijq, PDB:4raq, PDB:6bnj, PDB:8tpy, PDB:4rac, PDB:1hmp, PDB:3ggc, PDB:1bzy]

Subunit: HPRT1